iWFL_1372: Alternate Carbon Metabolism
Organism: Escherichia coli W
199 reactions and 181 genes.

1. Arabinose-5-phosphate isomerase, EC 5.3.1.13
   D-Ribulose 5-phosphate <-> D-Arabinose 5-phosphate  (cytosol)
   Genes: kdsD [ECW_m3469] or gutQ [ECW_m2907]

2. 3-hydroxycinnamate hydroxylase, EC 1.14.13.127
   3-hydroxycinnamic acid + H+ + NADH + O2 -> 2,3-dihydroxicinnamic acid + H2O + NAD+  (cytosol)
   Genes: mhpA [ECW_m0425]

3. 2,3-dihydroxycinnamate 1,2-dioxygenase, EC 1.13.11.16
   2,3-dihydroxicinnamic acid + O2 -> H+ + 2-hydroxy-6-ketononatrienedioate  (cytosol)
   Genes: mhpB [ECW_m0426]

4. 2-hydroxy-6-ketononotrienedioate hydrolase, EC 3.7.1.14
   H2O + 2-hydroxy-6-ketononatrienedioate -> Fumarate + H+ + 2-Oxopent-4-enoate  (cytosol)
   Genes: mhpC [ECW_m0427]

5. 2-oxopent-4-enoate hydratase, EC 4.2.1.80
   H2O + 2-Oxopent-4-enoate -> 4-Hydroxy-2-oxopentanoate  (cytosol)
   Genes: mhpD [ECW_m0428]

6. 4-hydroxy-2-oxopentanoate aldolase, EC 4.1.3.39, 4.1.2.n4
   4-Hydroxy-2-oxopentanoate -> Acetaldehyde + Pyruvate  (cytosol)
   Genes: mhpE [ECW_m0430]

7. Aldehyde dehydrogenase (acetaldehyde, NAD), EC 1.2.1.3, 1.2.1.5
   Acetaldehyde + H2O + NAD+ -> Acetate + 2 H+ + NADH  (cytosol)
   Genes: puuC [ECW_m1396]

8. Aldehyde dehydrogenase (acetaldehyde, NADP), EC 1.2.1.4, 1.2.1.-, 1.2.1.5
   Acetaldehyde + H2O + NADP+ -> Acetate + 2 H+ + NADPH  (cytosol)
   Genes: aldB [ECW_m3863]

9. 2-dehydro-3-deoxy-6-phosphogalactonate aldolase, EC 4.1.2.21, 4.1.2.55
   2-Dehydro-3-deoxy-D-galactonate 6-phosphate <-> Glyceraldehyde 3-phosphate + Pyruvate  (cytosol)
   Genes: dgoA [ECW_m3992]

10. Tagatose-bisphosphate aldolase, EC 4.1.2.40
   D-Tagatose 1,6-biphosphate <-> Dihydroxyacetone phosphate + Glyceraldehyde 3-phosphate  (cytosol)
   Genes: (kbaZ [ECW_m3400] and kbaY [ECW_m3407]) or (gatZ [ECW_m2296] and gatY [ECW_m2297])

11. L-fuculose 1-phosphate aldolase, EC 4.1.2.17
   L-Fuculose 1-phosphate <-> Dihydroxyacetone phosphate + L-Lactaldehyde  (cytosol)
   Genes: ygbL [ECW_m2940] or fucA [ECW_m3010]

12. Glycerol-3-phosphate dehydrogenase (NADP), EC 1.1.1.94
   Glycerol 3-phosphate + NADP+ <-> Dihydroxyacetone phosphate + H+ + NADPH  (cytosol)
   Genes: gpsA [ECW_m3887]

13. Rhamnulose-1-phosphate aldolase, EC 4.1.2.19
   L-Rhamnulose 1-phosphate <-> Dihydroxyacetone phosphate + L-Lactaldehyde  (cytosol)
   Genes: rhaD [ECW_m4211]

14. Lactaldehyde dehydrogenase, EC 1.2.1.22
   H2O + L-Lactaldehyde + NAD+ -> 2 H+ + L-Lactate + NADH  (cytosol)
   Genes: aldA [ECW_m1544]

15. Lacaldehyde reductase (S-propane-1,2-diol forming), EC 1.1.1.77
   H+ + L-Lactaldehyde + NADH <-> (S)-Propane-1,2-diol + NAD+  (cytosol)
   Genes: fucO [ECW_m3009]

16. Methylisocitrate lyase, EC 4.1.3.30
   Methylisocitrate <-> Pyruvate + Succinate  (cytosol)
   Genes: prpB [ECW_m0410]

17. Propanoyl-CoA: succinate CoA-transferase, EC 2.8.3.1
   Propanoyl-CoA + Succinate -> Propionate (n-C3:0) + Succinyl-CoA  (cytosol)
   Genes: scpC [ECW_m3175]

18. Acetate-CoA ligase (ADP-forming), EC 6.2.1.13
   ATP + CoA + Propionate (n-C3:0) -> ADP + Phosphate + Propanoyl-CoA  (cytosol)
   Genes: acs [ECW_m4435]

19. 2-methylcitrate synthase, EC 2.3.3.5
   H2O + Oxaloacetate + Propanoyl-CoA -> 2-Methylcitrate + CoA + H+  (cytosol)
   Genes: prpC [ECW_m0411]

20. 2-methylcitrate dehydratase, EC 4.2.1.79
   2-Methylcitrate -> Cis-2-Methylaconitate + H2O  (cytosol)
   Genes: prpD [ECW_m0412]

21. 2-methylisocitrate dehydratase, EC 4.2.1.99
   Cis-2-Methylaconitate + H2O <-> Methylisocitrate  (cytosol)
   Genes: acnB [ECW_m0115]

22. Phosphate acetyltransferase, EC 2.3.1.8, 2.3.1.222
   Phosphate + Propanoyl-CoA -> CoA + Propanoyl phosphate  (cytosol)
   Genes: pta [ECW_m2486]

23. Propionate kinase, EC 2.7.2.15
   ADP + Propanoyl phosphate <-> ATP + Propionate (n-C3:0)  (cytosol)
   Genes: tdcD [ECW_m3384]

24. Methylmalonyl-CoA mutase
   Succinyl-CoA -> (S)-Methylmalonyl-CoA  (cytosol)
   Genes: scpA [ECW_m3172]

25. Methylmalonyl-CoA decarboxylase, EC 4.1.1.9, 4.1.1.41
   H+ + (S)-Methylmalonyl-CoA -> CO2 + Propanoyl-CoA  (cytosol)
   Genes: scpB [ECW_m3174]

26. Methylmalonyl-CoA mutase, EC 5.4.99.2
   Succinyl-CoA -> (R)-Methylmalonyl-CoA  (cytosol)
   Genes: nanT [ECW_m3491]

27. 3-(3-hydroxy-phenyl)propionate hydroxylase, EC 1.14.13.127
   3-(3-hydroxy-phenyl)propionate + H+ + NADH + O2 -> 3-(2,3-Dihydroxyphenyl)propanoate + H2O + NAD+  (cytosol)
   Genes: mhpA [ECW_m0425]

28. 2,3-dihydroxypheylpropionate 1,2-dioxygenase, EC 1.13.11.16
   3-(2,3-Dihydroxyphenyl)propanoate + O2 -> H+ + 2-Hydroxy-6-oxonona-2,4-diene-1,9-dioate  (cytosol)
   Genes: mhpB [ECW_m0426]

29. 2-hydroxy-6-ketonona-2,4-dienedioic acid hydrolase, EC 3.7.1.14
   H2O + 2-Hydroxy-6-oxonona-2,4-diene-1,9-dioate -> H+ + 2-Oxopent-4-enoate + Succinate  (cytosol)
   Genes: mhpC [ECW_m0427]

30. Alpha-amylase
   1,4-alpha-D-glucan -> Maltohexaose  (cytosol)
   Genes: amyA [ECW_m2101]

31. Amylomaltase (maltohexaose), EC 2.4.1.25
   Maltose + Maltohexaose -> D-Glucose + Maltoheptaose  (cytosol)
   Genes: malQ [ECW_m3674]

32. D-glucose O-acetyltransferase, EC 2.3.1.79
   Acetyl-CoA + D-Glucose <-> 6-Acetyl-D-glucose + CoA  (cytosol)
   Genes: maa [ECW_m0531]

33. Xylose isomerase, EC 5.3.1.5
   D-Glucose <-> D-Fructose  (cytosol)
   Genes: xylA [ECW_m3839]

34. Hexokinase (D-fructose:ATP), EC 2.7.1.1, 2.7.1.4
   ATP + D-Fructose -> ADP + D-Fructose 6-phosphate + H+  (cytosol)
   Genes: mak [ECW_m0464]

35. D-fructose 6-phosphate phosphatase
   D-Fructose 6-phosphate + H2O -> D-Fructose + Phosphate  (cytosol)
   Genes: ybiV [ECW_m0880]

36. Mannose-6-phosphate isomerase, EC 5.3.1.8
   D-Mannose 6-phosphate <-> D-Fructose 6-phosphate  (cytosol)
   Genes: manA [ECW_m1778]

37. Mannitol-1-phosphate 5-dehydrogenase, EC 1.1.1.17
   D-Mannitol 1-phosphate + NAD+ <-> D-Fructose 6-phosphate + H+ + NADH  (cytosol)
   Genes: mtlD [ECW_m3876]

38. Sorbitol-6-phosphate dehydrogenase, EC 1.1.1.140
   NAD+ + D-Sorbitol 6-phosphate <-> D-Fructose 6-phosphate + H+ + NADH  (cytosol)
   Genes: srlD [ECW_m2904]

39. Maltodextrin glucosidase (maltoheptaose), EC 3.2.1.20
   H2O + Maltoheptaose -> D-Glucose + Maltohexaose  (cytosol)
   Genes: malZ [ECW_m0472]

40. Maltodextrin glucosidase (maltohexaose), EC 3.2.1.20
   H2O + Maltohexaose -> D-Glucose + Maltopentaose  (cytosol)
   Genes: malZ [ECW_m0472]

41. Amylomaltase (maltopentaose), EC 2.4.1.25
   Maltose + Maltopentaose -> D-Glucose + Maltohexaose  (cytosol)
   Genes: malQ [ECW_m3674]

42. Maltodextrin phosphorylase (maltohexaose), EC 2.4.1.1
   Maltohexaose + Phosphate <-> D-Glucose 1-phosphate + Maltopentaose  (cytosol)
   Genes: malP [ECW_m3675]

43. Maltodextrin phosphorylase (maltopentaose), EC 2.4.1.1
   Maltopentaose + Phosphate <-> D-Glucose 1-phosphate + Maltotetraose  (cytosol)
   Genes: malP [ECW_m3675]

44. Maltodextrin phosphorylase (maltoheptaose), EC 2.4.1.1
   Maltoheptaose + Phosphate <-> D-Glucose 1-phosphate + Maltohexaose  (cytosol)
   Genes: malP [ECW_m3675]

45. Phosphoglucomutase, EC 5.4.2.2, 5.4.2.8, 5.4.2.5
   D-Glucose 1-phosphate <-> D-Glucose 6-phosphate  (cytosol)
   Genes: yqaB [ECW_m2889] or pgm [ECW_m0741]

46. Fructoselysine phosphate deglycase
   Fructoselysine Phosphate + H2O <-> D-Glucose 6-phosphate + L-Lysine  (cytosol)
   Genes: frlB [ECW_m3627]

47. Alpha,alpha-trehalose-phosphate synthase (UDP-forming), EC 2.4.1.15
   D-Glucose 6-phosphate + UDPglucose -> H+ + Alpha,alpha'-Trehalose 6-phosphate + UDP  (cytosol)
   Genes: otsA [ECW_m2071]

48. Trehalose-6-phosphate hydrolase, EC 3.2.1.93, 3.2.1.122
   H2O + Alpha,alpha'-Trehalose 6-phosphate -> D-Glucose 6-phosphate + D-Glucose  (cytosol)
   Genes: treC [ECW_m4600]

49. Trehalose-phosphatase, EC 3.1.3.12
   H2O + Alpha,alpha'-Trehalose 6-phosphate -> Phosphate + Trehalose  (cytosol)
   Genes: otsB [ECW_m2072]

50. Alpha,alpha-trehalase, EC 3.2.1.28
   H2O + Trehalose -> 2 D-Glucose  (cytosol)
   Genes: treF [ECW_m3782]

51. UDPglucose--hexose-1-phosphate uridylyltransferase, EC 2.7.7.12
   Alpha-D-Galactose 1-phosphate + UDPglucose <-> D-Glucose 1-phosphate + UDPgalactose  (cytosol)
   Genes: galT [ECW_m0813]

52. UDPglucose 4-epimerase, EC 5.1.3.2
   UDPglucose <-> UDPgalactose  (cytosol)
   Genes: galE [ECW_m0814]

53. Amylomaltase (maltotetraose), EC 2.4.1.25
   Maltose + Maltotetraose -> D-Glucose + Maltopentaose  (cytosol)
   Genes: malQ [ECW_m3674]

54. Maltodextrin glucosidase (maltopentaose), EC 3.2.1.20, 3.2.1.74
   H2O + Maltopentaose -> D-Glucose + Maltotetraose  (cytosol)
   Genes: malZ [ECW_m0472]

55. Maltodextrin glucosidase (maltotetraose)
   H2O + Maltotetraose -> D-Glucose + Maltotriose  (cytosol)
   Genes: malZ [ECW_m0472]

56. Amylomaltase (maltotriose), EC 2.4.1.25
   Maltose + Maltotriose -> D-Glucose + Maltotetraose  (cytosol)
   Genes: malQ [ECW_m3674]

57. Maltodextrin glucosidase (maltotriose), EC 3.2.1.20
   H2O + Maltotriose -> D-Glucose + Maltose  (cytosol)
   Genes: malZ [ECW_m0472]

58. Maltose O-acetyltransferase, EC 2.3.1.79
   Acetyl-CoA + Maltose <-> Acetyl-maltose + CoA  (cytosol)
   Genes: maa [ECW_m0531]

59. Alpha-amylase (periplasm)
   1,4-alpha-D-glucan -> Maltohexaose  (periplasm)
   Genes: malS [ECW_m3845]

60. Arbutin 6-phosphate glucohydrolase, EC 3.2.1.86
   Arbutin 6-phosphate + H2O -> D-Glucose 6-phosphate + Hydroquinone  (cytosol)
   Genes: bglA [ECW_m3154]

61. N-acetylmuramate 6-phosphate hydrolase, EC 4.2.1.126
   N-acetylmuramate 6-phosphate + H2O -> N-Acetyl-D-glucosamine 6-phosphate + D-Lactate  (cytosol)
   Genes: murQ [ECW_m2656]

62. N-acetylglucosamine-6-phosphate deacetylase, EC 3.5.1.25
   N-Acetyl-D-glucosamine 6-phosphate + H2O -> Acetate + D-Glucosamine 6-phosphate  (cytosol)
   Genes: nagA [ECW_m0728]

63. Glucosamine-6-phosphate deaminase, EC 3.5.99.6
   D-Glucosamine 6-phosphate + H2O -> D-Fructose 6-phosphate + Ammonium  (cytosol)
   Genes: nagB [ECW_m0729]

64. N-acetylmannosamine 6-phosphate epimerase, EC 5.1.3.9
   N-Acetyl-D-mannosamine 6-phosphate <-> N-Acetyl-D-glucosamine 6-phosphate  (cytosol)
   Genes: nanE [ECW_m3490]

65. N-Acetylneuraminate lyase, EC 4.1.3.3
   N-Acetylneuraminate -> N-Acetyl-D-mannosamine + Pyruvate  (cytosol)
   Genes: nanA [ECW_m3492]

66. N-acetyl-D-mannosamine kinase, EC 2.7.1.60
   N-Acetyl-D-mannosamine + ATP -> N-Acetyl-D-mannosamine 6-phosphate + ADP + H+  (cytosol)
   Genes: nanK [ECW_m3489]

67. Adenosine hydrolase, EC 3.2.2.8, 3.2.2.7, 3.2.2.1
   Adenosine + H2O -> Adenine + D-Ribose  (cytosol)
   Genes: rihC [ECW_m0029]

68. Ribokinase, EC 2.7.1.15
   ATP + D-Ribose -> ADP + H+ + Alpha-D-Ribose 5-phosphate  (cytosol)
   Genes: rbsK

69. Phosphopentomutase, EC 5.4.2.7, 5.4.2.2
   Alpha-D-Ribose 1-phosphate <-> Alpha-D-Ribose 5-phosphate  (cytosol)
   Genes: yhfW [ECW_m3635] or deoB [ECW_m4745]

70. Ribose 5-phosphate phosphatase
   H2O + Alpha-D-Ribose 5-phosphate -> Phosphate + D-Ribose  (cytosol)
   Genes: ybiV [ECW_m0880]

71. Alcohol dehydrogenase (glycerol), EC 1.1.1.72, 1.1.1.21
   D-Glyceraldehyde + H+ + NADH <-> Glycerol + NAD+  (cytosol)
   Genes: frmA [ECW_m0434]

72. Glycerol dehydrogenase, EC 1.1.1.6
   Glycerol + NAD+ -> Dihydroxyacetone + H+ + NADH  (cytosol)
   Genes: gldA [ECW_m4302]

73. Dihydroxyacetone phosphotransferase, EC 2.7.1.121
   Dihydroxyacetone + Phosphoenolpyruvate -> Dihydroxyacetone phosphate + Pyruvate  (cytosol)
   Genes: dhaK [ECW_m1286] and dhaL [ECW_m1285] and dhaM [ECW_m1284] and ptsH [ECW_m2644] and ptsI [ECW_m2645]

74. Glycerol kinase, EC 2.7.1.30
   ATP + Glycerol -> ADP + Glycerol 3-phosphate + H+  (cytosol)
   Genes: glpK [ECW_m4278]

75. Glycerol-3-phosphatase, EC 3.1.3.2, 3.1.3.21
   Glycerol 3-phosphate + H2O -> Glycerol + Phosphate  (cytosol)
   Genes: ybiV [ECW_m0880]

76. Aldehyde dehydrogenase (phenylacetaldehyde, NAD), EC 1.2.1.5, 1.2.1.39
   H2O + NAD+ + Phenylacetaldehyde <-> 2 H+ + NADH + Phenylacetic acid  (cytosol)
   Genes: feaB [ECW_m1519]

77. Phenylacetate-CoA ligase, EC 6.2.1.30
   ATP + CoA + Phenylacetic acid -> AMP + Phenylacetyl-CoA + Diphosphate  (cytosol)
   Genes: paaF [ECW_m1532]

78. Ring 1,2-phenylacetyl-CoA epoxidase (NADPH)
   H+ + NADPH + O2 + Phenylacetyl-CoA -> H2O + NADP+ + Ring 1,2-epoxyphenylacetyl-CoA  (cytosol)
   Genes: paaG [ECW_m1522] and paaH [ECW_m1523] and paaI [ECW_m1524] and paaJ [ECW_m1525] and paaK [ECW_m1526]

79. Ring 1,2-epoxyphenylacetyl-CoA isomerase (oxepin-CoA forming)
   Ring 1,2-epoxyphenylacetyl-CoA <-> 2-oxepin-2(3H)-ylideneacetyl-CoA  (cytosol)
   Genes: paaB [ECW_m1528]

80. Oxepin-CoA hydrolase/ 3-oxo-5,6-dehydrosuberyl-CoA semialdehyde dehydrogenase (NADP+)
   2-oxepin-2(3H)-ylideneacetyl-CoA + 2 H2O + NADP+ -> 3-oxo-5,6-dehydrosuberyl-CoA + 2 H+ + NADPH  (cytosol)
   Genes: paaN [ECW_m1521]

81. 3-oxo-5,6-dehydrosuberyl-CoA thiolase, EC 2.3.1.223
   3-oxo-5,6-dehydrosuberyl-CoA + CoA -> 2,3-dehydroadipyl-CoA + Acetyl-CoA  (cytosol)
   Genes: paaB [ECW_m1528] and paaE [ECW_m1531]

82. 2,3-dehydroadipyl-CoA hydratase, EC 4.2.1.17
   2,3-dehydroadipyl-CoA + H2O <-> (3S)-3-Hydroxyadipyl-CoA  (cytosol)
   Genes: paaA [ECW_m1527]

83. 3-hydroxyadipyl-CoA dehydrogenase (NAD+), EC 1.1.1.35, 1.1.1.157
   (3S)-3-Hydroxyadipyl-CoA + NAD+ <-> H+ + NADH + 3-Oxoadipyl-CoA  (cytosol)
   Genes: paaC [ECW_m1529]

84. 3-oxoadipyl-CoA thiolase, EC 2.3.1.16, 2.3.1.174
   CoA + 3-Oxoadipyl-CoA -> Acetyl-CoA + Succinyl-CoA  (cytosol)
   Genes: paaE [ECW_m1531]

85. Aldehyde dehydrogenase (propanal, NADP)
   H2O + NADP+ + Propanal -> 2 H+ + NADPH + Propionate (n-C3:0)  (cytosol)
   Genes: aldB [ECW_m3863]

86. Aldehyde dehydrogenase (butanal, NAD)
   Butanal + H2O + NAD+ -> Butyrate (n-C4:0) + 2 H+ + NADH  (cytosol)

87. Allantoate amidohydrolase, EC 3.5.3.9
   Allantoate + 2 H2O + 2 H+ -> CO2 + 2 Ammonium + (-)-Ureidoglycolate  (cytosol)
   Genes: allC [ECW_m0587]

88. Ureidoglycolate dehydrogenase, EC 1.1.1.154, 1.1.1.350
   NAD+ + (-)-Ureidoglycolate -> H+ + NADH + Oxalureate  (cytosol)
   Genes: allD [ECW_m0588]

89. Altronate hydrolase, EC 4.2.1.7
   D-Altronate -> 2-Dehydro-3-deoxy-D-gluconate + H2O  (cytosol)
   Genes: uxaA [ECW_m3358]

90. 2-dehydro-3-deoxygluconokinase, EC 2.7.1.45, 2.7.1.178
   2-Dehydro-3-deoxy-D-gluconate + ATP -> 2-Dehydro-3-deoxy-D-gluconate 6-phosphate + ADP + H+  (cytosol)
   Genes: kdgK [ECW_m3789]

91. L-ascorbate 6-phosphate lactonase, EC 3.1.1.-
   L-ascorbate-6-phosphate + H2O -> 3-keto-L-gulonate-6-phosphate + H+  (cytosol)
   Genes: ulaG [ECW_m4554]

92. 3-keto-L-gulonate 6-phosphate decarboxylase, EC 4.1.1.85
   3-keto-L-gulonate-6-phosphate + H+ -> CO2 + L-Xylulose 5-phosphate  (cytosol)
   Genes: ulaD [ECW_m4558] or sgbH [ECW_m3855]

93. L-xylulose 5-phosphate 3-epimerase, EC 5.-.-.-, 5.1.3.22
   L-Xylulose 5-phosphate -> L-Ribulose 5-phosphate  (cytosol)
   Genes: ulaE [ECW_m4559]

94. L-ribulose-phosphate 4-epimerase, EC 5.1.3.4
   L-Ribulose 5-phosphate <-> D-Xylulose 5-phosphate  (cytosol)
   Genes: ulaF [ECW_m4560] or sgbE [ECW_m3857] or araD [ECW_m0059]

95. L-arabinose isomerase, EC 5.3.1.4, 5.3.1.5
   L-Arabinose <-> L-Ribulose  (cytosol)
   Genes: araA [ECW_m0060]

96. L-ribulokinase (L-ribulose), EC 2.7.1.16
   ATP + L-Ribulose -> ADP + H+ + L-Ribulose 5-phosphate  (cytosol)
   Genes: araB [ECW_m0061]

97. Cinnamate dioxygenase, EC 1.14.12.19
   Trans-Cinnamate + H+ + NADH + O2 -> Cis-3-(3-carboxyethenyl)-3,5-cyclohexadiene-1,2-diol + NAD+  (cytosol)
   Genes: hcaE [ECW_m2764] and hcaF [ECW_m2765] and hcaC [ECW_m2766] and hcaD [ECW_m2768]

98. 2,3-dihydroxycinnamate dehydrogenase, EC 1.3.1.87
   Cis-3-(3-carboxyethenyl)-3,5-cyclohexadiene-1,2-diol + NAD+ -> 2,3-dihydroxicinnamic acid + H+ + NADH  (cytosol)
   Genes: hcaB [ECW_m2767]

99. Cytidine hydrolase, EC 3.2.2.3, 3.2.2.8
   Cytidine + H2O -> Cytosine + D-Ribose  (cytosol)
   Genes: rihB [ECW_m2363] or rihA [ECW_m0705] or rihC [ECW_m0029]

100. 2,3-diaminopropionate amonnia lyase, EC 4.3.1.15
   2,3-diaminopropionate + H2O -> 2 Ammonium + Pyruvate  (cytosol)
   Genes: ygeX [ECW_m3124]

101. Diacetylchitobiose-6-phosphate hydrolase
   Diacetylchitobiose-6-phosphate + H2O -> N-Acetyl-D-glucosamine 6-phosphate + N-Acetyl-D-glucosamine  (cytosol)
   Genes: chbF [ECW_m1903]

102. D(-)-tartrate dehydratase, EC 4.2.1.81
   D-tartrate -> H2O + Oxaloacetate  (cytosol)
   Genes: fumA [ECW_m1777]

103. L-fucose isomerase, EC 5.3.1.3
   L-Fucose <-> L-fuculose  (cytosol)
   Genes: fucI [ECW_m3012]

104. L-fuculokinase, EC 2.7.1.51
   ATP + L-fuculose -> ADP + L-Fuculose 1-phosphate + H+  (cytosol)
   Genes: fucK [ECW_m3013]

105. Fructose-1-phosphate kinase, EC 2.7.1.56
   ATP + D-Fructose 1-phosphate -> ADP + D-Fructose 1,6-bisphosphate + H+  (cytosol)
   Genes: fruK [ECW_m2369]

106. Fructoselysine 3-epimerase
   Psicoselysine <-> Fructoselysine  (cytosol)
   Genes: frlC [ECW_m3628]

107. Fructoselysine Kinase
   ATP + Fructoselysine -> ADP + Fructoselysine Phosphate + H+  (cytosol)
   Genes: frlD [ECW_m3629]

108. Glycerol-2-phosphate phosphatase, EC 3.1.3.19
   Glycerol 2-phosphate + H2O -> Glycerol + Phosphate  (cytosol)
   Genes: suhB [ECW_m2759]

109. Glycerol 2-phosphate phosphatase (periplasmic), EC 3.1.3.19
   Glycerol 2-phosphate + H2O -> Glycerol + Phosphate  (periplasm)
   Genes: aphA [ECW_m4420]

110. Dihydropteridine reductase, EC 1.5.1.34
   6,7-Dihydropteridine + 3 H+ + NADPH -> NADP+ + 5,6,7,8-tetrahydropteridine  (cytosol)
   Genes: nfsB [ECW_m0630] Closed in the default model.

111. Dihydropteridine reductase (NADH), EC 1.5.1.34
   6,7-Dihydropteridine + 3 H+ + NADH -> NAD+ + 5,6,7,8-tetrahydropteridine  (cytosol)
   Genes: nfsB [ECW_m0630] Closed in the default model.

112. Galactarate dehydratase, EC 4.2.1.42
   D-Galactarate -> 5-Dehydro-4-deoxy-D-glucarate + H2O  (cytosol)
   Genes: garD [ECW_m3396]

113. 5-dehydro-4-deoxyglucarate aldolase, EC 4.1.2.20
   5-Dehydro-4-deoxy-D-glucarate -> 2-Hydroxy-3-oxopropanoate + Pyruvate  (cytosol)
   Genes: garL [ECW_m3394]

114. Hydroxypyruvate isomerase, EC 5.3.1.22
   Hydroxypyruvate <-> 2-Hydroxy-3-oxopropanoate  (cytosol)
   Genes: hyi [ECW_m0580]

115. Tartronate semialdehyde reductase, EC 1.1.1.60
   2-Hydroxy-3-oxopropanoate + H+ + NADH <-> (R)-Glycerate + NAD+  (cytosol)
   Genes: glxR [ECW_m0581] or garR [ECW_m3393]

116. L-galactonate oxidoreductase, EC 1.1.1.
   L-Galactonate + NAD+ -> H+ + NADH + D-Tagaturonate  (cytosol)
   Genes: yjjN [ECW_m4718]

117. Glucuronate isomerase (D-galacturonate), EC 5.3.1.12
   D-Galacturonate <-> D-Tagaturonate  (cytosol)
   Genes: uxaC [ECW_m3359]

118. Tagaturonate reductase, EC 1.1.1.58
   D-Altronate + NAD+ <-> H+ + NADH + D-Tagaturonate  (cytosol)
   Genes: uxaB [ECW_m1650]

119. Galactonate dehydratase, EC 4.2.1.140, 4.2.1.6
   D-Galactonate -> 2-Dehydro-3-deoxy-D-galactonate + H2O  (cytosol)
   Genes: dgoD [ECW_m3991]

120. 2-dehydro-3-deoxygalactonokinase, EC 2.7.1.58, 2.7.1.178
   2-Dehydro-3-deoxy-D-galactonate + ATP -> 2-Dehydro-3-deoxy-D-galactonate 6-phosphate + ADP + H+  (cytosol)
   Genes: dgoK [ECW_m3993]

121. Glucarate dehydratase, EC 4.2.1.40
   D-Glucarate -> 5-Dehydro-4-deoxy-D-glucarate + H2O  (cytosol)
   Genes: gudX [ECW_m2997] or gudD [ECW_m2996]

122. Aldose-1-epimerase, EC 5.1.3.3
   Beta D-Galactose -> D-Galactose  (periplasm)
   Genes: galM [ECW_m0811]

123. A-galactosidase (melibiose), EC 3.2.1.22
   H2O + Melibiose -> D-Galactose + D-Glucose  (cytosol)
   Genes: melA [ECW_m4479]

124. Galactokinase, EC 2.7.1.6
   ATP + D-Galactose <-> ADP + Alpha-D-Galactose 1-phosphate + H+  (cytosol)
   Genes: wcaK [ECW_m2202] or galK [ECW_m0812]

125. 2,5-diketo-D-gluconate reductase
   2,5-diketo-D-gluconate + H+ + NADPH -> 2-Dehydro-L-gulonate + NADP+  (cytosol)
   Genes: dkgB [ECW_m0204] or dkgA [ECW_m3283]

126. 2-Dehydro-L-gulonate reductase to gluconate (NADH)
   2-Dehydro-L-gulonate + H+ + NADH -> D-Gluconate + NAD+  (cytosol)
   Genes: ghrB [ECW_m3825]

127. 5-dehydro-D-gluconate reductase, EC 1.1.1.69
   5-Dehydro-D-gluconate + H+ + NADPH <-> D-Gluconate + NADP+  (cytosol)
   Genes: idnO [ECW_m4626]

128. Gluconokinase, EC 2.7.1.12
   ATP + D-Gluconate -> 6-Phospho-D-gluconate + ADP + H+  (cytosol)
   Genes: idnK [ECW_m4628] or gntK [ECW_m3696]

129. 2-Dehydro-L-gulonate reductase to gluconate (NADPH)
   2-Dehydro-L-gulonate + H+ + NADPH -> D-Gluconate + NADP+  (cytosol)
   Genes: ghrB [ECW_m3825]

130. 2-dehydro-L-gulonate reductase (NADH)
   2-Dehydro-L-gulonate + H+ + NADH -> L-Idonate + NAD+  (cytosol)
   Genes: ghrB [ECW_m3825]

131. L-idonate 5-dehydrogenase, EC 1.1.1.264, 1.1.1.366
   5-Dehydro-D-gluconate + H+ + NADH <-> L-Idonate + NAD+  (cytosol)
   Genes: idnD [ECW_m4627]

132. 2-dehydro-L-gulonate reductase (NADPH)
   2-Dehydro-L-gulonate + H+ + NADPH -> L-Idonate + NADP+  (cytosol)
   Genes: ghrB [ECW_m3825]

133. Galactitol-1-phosphate dehydrogenase, EC 1.1.1.251
   Galactitol 1-phosphate + NAD+ <-> H+ + NADH + D-Tagatose 6-phosphate  (cytosol)
   Genes: gatD [ECW_m2292]

134. Phosphofructokinase, EC 2.7.1.11, 2.7.1.144, 2.7.1.56
   ATP + D-Tagatose 6-phosphate -> ADP + H+ + D-Tagatose 1,6-biphosphate  (cytosol)
   Genes: pfkA [ECW_m4268]

135. 2,5-diketo-D-gluconate reductase (NADH)
   2,5-diketo-D-gluconate + H+ + NADH -> 5-Dehydro-D-gluconate + NAD+  (cytosol)
   Genes: ghrB [ECW_m3825]

136. L-indonate 5-dehydrogenase (NADP), EC 1.1.1.264
   5-Dehydro-D-gluconate + H+ + NADPH -> L-Idonate + NADP+  (cytosol)
   Genes: idnD [ECW_m4627]

137. 2,5-diketo-D-gluconate reductase (NADPH), EC 1.1.1.215
   2,5-diketo-D-gluconate + H+ + NADPH -> 5-Dehydro-D-gluconate + NADP+  (cytosol)
   Genes: ghrB [ECW_m3825]

138. Glucuronate isomerase (D-glucuronate), EC 5.3.1.12
   D-Glucuronate <-> D-Fructuronate  (cytosol)
   Genes: uxaC [ECW_m3359]

139. Mannonate oxidoreductase, EC 1.1.1.57
   D-Mannonate + NAD+ <-> D-Fructuronate + H+ + NADH  (cytosol)
   Genes: uxuB [ECW_m4680]

140. 2,3 dioxo-L-gulonate reductase, EC 1.1.1.130
   2,3-Dioxo-L-gulonate + H+ + NADH -> 3-Dehydro-L-gulonate + NAD+  (cytosol)
   Genes: yiaK [ECW_m3849]

141. 3-keto-L-gulonate kinase, EC 2.7.1.53
   3-Dehydro-L-gulonate + ATP -> 3-keto-L-gulonate-6-phosphate + ADP + H+  (cytosol)
   Genes: lyxK [ECW_m3854]

142. Hydroxypyruvate reductase (NADH), EC 1.1.1.26, 1.1.1.29, 1.1.1.81
   H+ + Hydroxypyruvate + NADH -> (R)-Glycerate + NAD+  (cytosol)
   Genes: ghrA [ECW_m1141] or ghrB [ECW_m3825]

143. Hydroxypyruvate reductase (NADPH), EC 1.1.1.79, 1.1.1.81
   H+ + Hydroxypyruvate + NADPH -> (R)-Glycerate + NADP+  (cytosol)
   Genes: ghrA [ECW_m1141] or ghrB [ECW_m3825]

144. B-galactosidase, EC 3.2.1.23, 3.2.1.108
   H2O + Lactose -> D-Galactose + D-Glucose  (cytosol)
   Genes: lacZ [ECW_m0422]

145. B-galactosidase, EC 3.2.1.23, 3.2.1.108
   H2O + Lactose -> D-Galactose + D-Glucose  (periplasm)
   Genes: bglX [ECW_m2334]

146. 2-O-alpha-mannosyl-6-phosphate-D-glycerate hydrolase, EC 3.2.1.170
   H2O + 2(alpha-D-Mannosyl-6-phosphate)-D-glycerate -> (R)-Glycerate + D-Mannose 6-phosphate  (cytosol)
   Genes: mngB [ECW_m0786]

147. Mannose 6-phosphate phosphatase
   H2O + D-Mannose 6-phosphate -> D-Mannose + Phosphate  (cytosol)
   Genes: ybiV [ECW_m0880]

148. Hexokinase (D-mannose:ATP), EC 2.7.1.1, 2.7.1.7
   ATP + D-Mannose -> ADP + H+ + D-Mannose 6-phosphate  (cytosol)

149. Phosphomannomutase, EC 5.4.2.8
   D-Mannose 1-phosphate <-> D-Mannose 6-phosphate  (cytosol)
   Genes: cpsG [ECW_m2205]

150. D-mannonate hydrolyase, EC 4.2.1.8
   D-Mannonate -> 2-Dehydro-3-deoxy-D-gluconate + H2O  (cytosol)
   Genes: uxuA [ECW_m4679]

151. 2-Oxobutanoate formate lyase, EC 2.3.1.54
   2-Oxobutanoate + CoA -> Formate + Propanoyl-CoA  (cytosol)
   Genes: ((pflA [ECW_m1012] and pflB [ECW_m1013]) and yfiD [ECW_m2808]) or (pflA [ECW_m1012] and pflB [ECW_m1013]) or (pflA [ECW_m1012] and tdcE [ECW_m3383])

152. Formyl-CoA Transferase, EC 2.8.3.16
   Formyl-CoA(4-) + Oxalate <-> Formate + Oxalyl-CoA  (cytosol)
   Genes: frc [ECW_m2607]

153. Oxalyl-CoA decarboxylase, EC 4.1.1.8
   H+ + Oxalyl-CoA -> CO2 + Formyl-CoA(4-)  (cytosol)
   Genes: oxc [ECW_m2606]

154. Phosphoglycolate phosphatase, EC 3.1.3.18
   2-Phosphoglycolate + H2O -> Glycolate + Phosphate  (cytosol)
   Genes: gph [ECW_m3640]

155. Glycolate oxidase
   Glycolate + Ubiquinone-8 -> Glyoxylate + Ubiquinol-8  (cytosol)
   Genes: glcD [ECW_m3246] and glcF [ECW_m3244] and glcE [ECW_m3245]

156. Glycolate oxidase
   Glycolate + Menaquinone 8 -> Glyoxylate + Menaquinol 8  (cytosol)
   Genes: glcD [ECW_m3246] and glcF [ECW_m3244] and glcE [ECW_m3245]

157. Glycolate oxidase
   2-Demethylmenaquinone 8 + Glycolate -> 2-Demethylmenaquinol 8 + Glyoxylate  (cytosol)
   Genes: glcD [ECW_m3246] and glcF [ECW_m3244] and glcE [ECW_m3245]

158. Phytase (periplasm)
   6 H2O + Myo-Inositol hexakisphosphate -> Myo-Inositol + 6 Phosphate  (periplasm)
   Genes: appA [ECW_m1091]

159. Phosphopentomutase 2 (deoxyribose), EC 5.4.2.7
   2-Deoxy-D-ribose 1-phosphate <-> 2-Deoxy-D-ribose 5-phosphate  (cytosol)
   Genes: deoB [ECW_m4745]

160. Deoxyribose-phosphate aldolase, EC 4.1.2.4
   2-Deoxy-D-ribose 5-phosphate -> Acetaldehyde + Glyceraldehyde 3-phosphate  (cytosol)
   Genes: deoC [ECW_m4743]

161. Phenylpropanoate Dioxygenase, EC 1.14.12.19
   H+ + NADH + O2 + Phenylpropanoate -> Cis-3-(3-carboxyethyl)-3,5-cyclohexadiene-1,2-diol + NAD+  (cytosol)
   Genes: hcaE [ECW_m2764] and hcaF [ECW_m2765] and hcaC [ECW_m2766] and hcaD [ECW_m2768]

162. 2,3-dihydroxyphenylpropionate dehydrogenase, EC 1.3.1.87
   Cis-3-(3-carboxyethyl)-3,5-cyclohexadiene-1,2-diol + NAD+ -> 3-(2,3-Dihydroxyphenyl)propanoate + H+ + NADH  (cytosol)
   Genes: hcaB [ECW_m2767]

163. Lyxose isomerase, EC 5.3.1.-
   L-Lyxose -> L-Xylulose  (cytosol)
   Genes: rhaA [ECW_m4212]

164. L-xylulokinase, EC 2.7.1.53
   ATP + L-Xylulose -> ADP + H+ + L-Xylulose 5-phosphate  (cytosol)
   Genes: araB [ECW_m0061] or lyxK [ECW_m3854]

165. Malate decarboxylating oxidoreductase (decarboxylating), EC 1.1.1.83
   D-Malate + NAD+ -> CO2 + NADH + Pyruvate  (cytosol)
   Genes: yeaU [ECW_m1969]

166. L-rhamnose isomerase, EC 5.3.1.14
   L-Rhamnose <-> L-Rhamnulose  (cytosol)
   Genes: rhaA [ECW_m4212]

167. Rhamnulokinase, EC 2.7.1.5
   ATP + L-Rhamnulose -> ADP + H+ + L-Rhamnulose 1-phosphate  (cytosol)
   Genes: rhaB [ECW_m4213]

168. Ribose 1-phosphokinase
   ATP + Alpha-D-Ribose 1-phosphate -> ADP + H+ + D-Ribose 1,5-bisphosphate  (cytosol)

169. Ribose-1,5-bisphosphokinase, EC 2.7.4.23
   ATP + D-Ribose 1,5-bisphosphate -> ADP + 5-Phospho-alpha-D-ribose 1-diphosphate  (cytosol)
   Genes: phnN [ECW_m4455]

170. Ribose 5-phosphate phosphatase
   H2O + Alpha-D-Ribose 5-phosphate -> Phosphate + D-Ribose  (periplasm)
   Genes: aphA [ECW_m4420]

171. Alpha,alpha-trehalase (periplasm), EC 3.2.1.28
   H2O + Trehalose -> 2 D-Glucose  (periplasm)
   Genes: treA [ECW_m1283]

172. UDP-N-acetyl-D-galactosamine pyrophosphohydrolase (periplasm), EC 3.6.1.45
   H2O + UDP-N-acetyl-D-galactosamine -> N-Acetyl-D-galactosamine 1-phosphate + 2 H+ + UMP  (periplasm)
   Genes: ushA [ECW_m0552]

173. N-acetyl-D-galactosamine 1-phosphatase (periplasm), EC 3.1.3.10
   N-Acetyl-D-galactosamine 1-phosphate + H2O -> N-Acetyl-D-galactosamine + Phosphate  (periplasm)

174. UDP-N-acetyl-D-glucosamine pyrophosphohydrolase (periplasm), EC 3.6.1.45
   H2O + UDP-N-acetyl-D-glucosamine -> N-Acetyl-D-glucosamine 1-phosphate + 2 H+ + UMP  (periplasm)
   Genes: ushA [ECW_m0552]

175. N-acetyl-D-glucosamine 1-phosphatase (periplasm), EC 3.1.3.10
   N-Acetyl-D-glucosamine 1-phosphate + H2O -> N-Acetyl-D-glucosamine + Phosphate  (periplasm)

176. Uridine hydrolase, EC 3.2.2.3
   H2O + Uridine -> D-Ribose + Uracil  (cytosol)
   Genes: rihB [ECW_m2363] or rihA [ECW_m0705] or rihC [ECW_m0029]

177. UDPgalactose pyrophosphohydrolase, EC 3.6.1.45
   H2O + UDPgalactose -> Alpha-D-Galactose 1-phosphate + 2 H+ + UMP  (periplasm)
   Genes: ushA [ECW_m0552]

178. D-galactose 1-phosphatase, EC 3.1.3.94
   Alpha-D-Galactose 1-phosphate + H2O -> D-Galactose + Phosphate  (periplasm)
   Genes: agp [ECW_m1112]

179. L(+)-tartrate dehydratase, EC 4.2.1.32
   L-tartrate -> H2O + Oxaloacetate  (cytosol)
   Genes: ttdA [ECW_m3328] and ttdB [ECW_m3329]

180. UDPglucose pyrophosphohydrolase, EC 3.6.1.8, 3.6.1.45, 3.6.1.9
   H2O + UDPglucose -> D-Glucose 1-phosphate + 2 H+ + UMP  (periplasm)
   Genes: ushA [ECW_m0552]

181. UDP-D-glucuronate pyrophosphohydrolase (periplasm)
   H2O + UDP-D-glucuronate -> D-Glucuronate 1-phosphate + 2 H+ + UMP  (periplasm)
   Genes: ushA [ECW_m0552]

182. Glucuronate 1-phosphate phosphatase (periplasm)
   D-Glucuronate 1-phosphate + H2O -> D-Glucuronate + Phosphate  (periplasm)

183. Xylose isomerase, EC 5.3.1.5
   D-Xylose <-> D-Xylulose  (cytosol)
   Genes: xylA [ECW_m3839]

184. Xylulokinase, EC 2.7.1.17
   ATP + D-Xylulose -> ADP + H+ + D-Xylulose 5-phosphate  (cytosol)
   Genes: araB [ECW_m0061] or xylB [ECW_m3838]

185. Taurine dioxygenase, EC 1.14.11.17
   2-Oxoglutarate + O2 + Taurine -> Aminoacetaldehyde + CO2 + H+ + Sulfite + Succinate  (cytosol)
   Genes: tauD [ECW_m0442]

186. Chitobiose-6-phosphate hydrolase
   Chitobiose-6-phosphate + H2O -> N-Acetyl-D-glucosamine 6-phosphate + N-Acetyl-D-glucosamine  (cytosol)
   Genes: trxB [ECW_m0998] Closed in the default model.

187. D Tagatose 1 phosphate kinase
   ATP + D-Tagatose-1-phosphate -> ADP + H+ + D-Tagatose 1,6-biphosphate  (cytosol)
   Genes: pfkB [ECW_m1892]

188. 2hh24dd hydratase
   2-Hydroxyhepta-2-4-dienedioate + H2O -> 2,4-Dihydroxyhept-2-enedioate  (cytosol)
   Genes: yegU [ECW_m2300]

189. 2hh24dd hydratase
   2-Hydroxyhepta-2-4-dienedioate + H2O <-> 2,4-Dihydroxyhept-2-enedioate  (cytosol)
   Genes: yegU [ECW_m2300]

190. Sucrose hydrolyzing enzyme, EC 3.2.1.26, 3.2.1.10, 2.4.1.9, 2.4.1.10, 3.2.1.48, 3.2.1.20, 2.4.1.4
   H2O + Sucrose -> D-Fructose + D-Glucose  (cytosol)
   Genes: cobU [ECW_m2165]

191. L-fucose isomerase, EC 5.3.1.3
   D Arabinose <-> D-Ribulose  (cytosol)
   Genes: mutS [ECW_m2935]

192. Salicin hydrolase, EC 3.2.1.21
   H2O + Salicin -> 2-(Hydroxymethyl)phenol + D-Glucose  (cytosol)
   Genes: bcgA [ECW_m1662]

193. Galactosamine-6-phosphate isomerase
   N Acetyl D galactosamine 6 phosphate -> D-Tagatose 6-phosphate  (cytosol)
   Genes: agaI [ECW_m3411]

194. Cellobiose hydrolase, EC 3.2.1.86
   Cellobiose 6 phosphate -> D-Glucose 6-phosphate + D-Glucose  (cytosol)
   Genes: bcgA [ECW_m1662]

195. Cellobiose hydrolase, EC 3.2.1.21, 3.2.1.74
   Cellobiose -> 2 D-Glucose  (cytosol)
   Genes: bcgA [ECW_m1662]

196. Gamma-glutamyl-gamma aminobutyric acid dehydrogenase, EC 1.2.1.-
   Gamma-glutamyl-gamma-butyraldehyde + H2O + NADP+ <-> Gamma-glutamyl-gamma aminobutyric acid + 2 H+ + NADPH  (cytosol)
   Genes: puuC [ECW_m1396]

197. Gamma-glutamyl-gamma-aminobutyric acid hydrolase, EC 3.5.1.94
   Gamma-glutamyl-gamma aminobutyric acid + H2O -> 4-Aminobutanoate + L-Glutamate  (cytosol)
   Genes: puuB [ECW_m1394]

198. Gamma glutamyl putrescine synthase, EC 6.3.1.11
   ATP + L-Glutamate + Putrescine -> ADP + Gamma-glutamyl-putrescine + H+ + Phosphate  (cytosol)
   Genes: puuA [ECW_m1393]

199. Gamma glutamyl putrescine oxidase
   Gamma-glutamyl-putrescine + H2O + O2 -> Gamma-glutamyl-gamma-butyraldehyde + Hydrogen peroxide + Ammonium  (cytosol)
   Genes: puuD [ECW_m1397]